Reaction: P1,P4-bis(5'-nucleosyl)-tetraphosphate nucleotidohydrolase
KEGG reaction R02805

Equation
P1,P4-Bis(5'-xanthosyl) tetraphosphate + H2O <=> XTP + Xanthosine 5'-phosphate

Compounds
  H2O (C00001, H2O)
  Xanthosine 5'-phosphate (C00655, C10H13N4O9P)
  XTP (C00700, C10H15N4O15P3)
  P1,P4-Bis(5'-xanthosyl) tetraphosphate (C04392, C20H26N8O23P4)

Substrate-product pairs
  Xanthosine 5'-phosphate / P1,P4-Bis(5'-xanthosyl) tetraphosphate (RC00002)
  XTP / P1,P4-Bis(5'-xanthosyl) tetraphosphate (RC00002)

Pathways
  Purine metabolism (map00230)
  Metabolic pathways (map01100)

Enzymes
  bis(5'-nucleosyl)-tetraphosphatase (asymmetrical) (EC 3.6.1.17)

Orthologs
  bis(5'-nucleosidyl)-tetraphosphatase (NUDT2, K01518): human NUDT2
  bis(5'-nucleosidyl)-tetraphosphatase (NUDT25, NUDX25, K26955): Arabidopsis NUDX25
